naphthalene degradation (aerobic) in Acinetobacter baylyi ADP1
Subsystem of OptFlux repository model iAbaylyiV4, a genome-scale metabolic model of Acinetobacter baylyi ADP1. It holds 1 reaction and 2 genes.
The model file names no subsystems; reactions are grouped by the subsystem or pathway that their identifiers have in BiGG, VMH, KEGG or MetaCyc, so a group may be only a fragment of its pathway.

- salicylaldehyde + nad + h2o ⇌ salicylate + nadh in the cytosol. salicylaldehyde dehydrogenase, encoded by areC [ACIAD1430] or ACIAD_RS07955 [ACIAD1725].